8-Bromo Cyclic Adenosine Monophosphate
Rattus norvegicus, Comparative Toxicogenomics Database, MeSH D015124

8-Bromo Cyclic Adenosine Monophosphate results in increased expression of mRNA:
- Cga, Lhb, Prl (PMID 21467749)
- Cyp19a1, Lhcgr (PMID 23583632)
- Cyp1b1 (PMID 7588239)
- Fshb (PMID 10746652)
- Gfap (PMID 15994020)
- Hmox1 (PMID 15179140)
- Lpl (PMID 9032464)
- Nmu (PMID 23423171)
- Pde3a (PMID 12466227)
- Star (PMID 16254025)

8-Bromo Cyclic Adenosine Monophosphate results in increased expression of protein:
- Cyp11a1, Cyp19a1 (PMID 21126571)
- Fshb, Lhb (PMID 8404651)
- Abca1 (PMID 17478430)
- Ccl2 (PMID 20940016)
- Cyp1b1 (PMID 7588239)

8-Bromo Cyclic Adenosine Monophosphate results in increased activity of protein:
- Rap1a, Rap1b (PMID 10908723)
- Cyp11a1 (PMID 21664964)
- Cyp19a1 (PMID 21126571)
- Dio2 (PMID 18420745)

8-Bromo Cyclic Adenosine Monophosphate results in decreased expression of mRNA:
- Pparg (PMID 15994020)
- Testin (PMID 11090432)

Interactions in context:
- 8-Bromo Cyclic Adenosine Monophosphate inhibits the reaction [Ethinyl Estradiol results in decreased expression of ABCB11 mRNA] (PMID 27743861)
- 8-Bromo Cyclic Adenosine Monophosphate inhibits the reaction [Ethinyl Estradiol results in decreased expression of ABCC2 mRNA] (PMID 27743861)
- 8-Bromo Cyclic Adenosine Monophosphate inhibits the reaction [CRH protein inhibits the reaction [CGB3 protein results in increased chemical synthesis of Testosterone]] (PMID 2153673)
- 8-Bromo Cyclic Adenosine Monophosphate inhibits the reaction [Tetradecanoylphorbol Acetate inhibits the reaction [CGB3 protein results in increased chemical synthesis of Testosterone]] (PMID 2153673)
- 2,2-bis(4-hydroxyphenyl)-1,1,1-trichloroethane inhibits the reaction [8-Bromo Cyclic Adenosine Monophosphate results in increased activity of CYP11A1 protein] (PMID 21664964)
- Atrazine promotes the reaction [8-Bromo Cyclic Adenosine Monophosphate results in increased activity of CYP19A1 protein] (PMID 22120136)
- Atrazine promotes the reaction [8-Bromo Cyclic Adenosine Monophosphate results in increased expression of CYP19A1 mRNA] (PMID 23583632)
- bisphenol A inhibits the reaction [8-Bromo Cyclic Adenosine Monophosphate results in increased activity of CYP19A1 protein] (PMID 22120136)
- formestane inhibits the reaction [8-Bromo Cyclic Adenosine Monophosphate results in increased activity of CYP19A1 protein] (PMID 22120136)
- Methoxychlor inhibits the reaction [8-Bromo Cyclic Adenosine Monophosphate results in increased activity of CYP19A1 protein] (PMID 22120136)
- [vinclozolin co-treated with 8-Bromo Cyclic Adenosine Monophosphate] results in increased expression of CYP19A1 mRNA (PMID 22120136)
- Acetylcysteine inhibits the reaction [Hydrogen Peroxide inhibits the reaction [8-Bromo Cyclic Adenosine Monophosphate results in increased activity of DIO2 protein]] (PMID 18420745)
- Hydrogen Peroxide inhibits the reaction [8-Bromo Cyclic Adenosine Monophosphate results in increased activity of DIO2 protein] (PMID 18420745)
- Sodium Selenite inhibits the reaction [Hydrogen Peroxide inhibits the reaction [8-Bromo Cyclic Adenosine Monophosphate results in increased activity of DIO2 protein]] (PMID 18420745)
- Acetylcysteine inhibits the reaction [[Hydrogen Peroxide co-treated with Sodium Selenite] promotes the reaction [8-Bromo Cyclic Adenosine Monophosphate results in increased activity of DIO3 protein]] (PMID 18420745)
- Acetylcysteine inhibits the reaction [Hydrogen Peroxide promotes the reaction [8-Bromo Cyclic Adenosine Monophosphate results in increased activity of DIO3 protein]] (PMID 18420745)
- Hydrogen Peroxide promotes the reaction [8-Bromo Cyclic Adenosine Monophosphate results in increased activity of DIO3 protein] (PMID 18420745)
- Tetrachlorodibenzodioxin inhibits the reaction [8-Bromo Cyclic Adenosine Monophosphate results in increased expression of FSHB mRNA] (PMID 10746652)
- 8-Bromo Cyclic Adenosine Monophosphate inhibits the reaction [ochratoxin A results in decreased expression of GFAP mRNA] (PMID 15994020)
- 8-Bromo Cyclic Adenosine Monophosphate inhibits the reaction [S-Nitroso-N-Acetylpenicillamine results in decreased expression of GNAI2 protein] (PMID 19252090)
- 8-Bromo Cyclic Adenosine Monophosphate inhibits the reaction [S-Nitroso-N-Acetylpenicillamine results in decreased expression of GNAI3 protein] (PMID 19252090)
- 8-Bromo Cyclic Adenosine Monophosphate inhibits the reaction [ochratoxin A results in increased expression of HMOX1 mRNA] (PMID 15994020)
- N-(2-(4-bromocinnamylamino)ethyl)-5-isoquinolinesulfonamide inhibits the reaction [8-Bromo Cyclic Adenosine Monophosphate results in increased expression of HMOX1 mRNA] (PMID 15179140)
- 8-Bromo Cyclic Adenosine Monophosphate inhibits the reaction [Lipopolysaccharides results in increased secretion of IL6 protein] (PMID 21803157)
- Tetrachlorodibenzodioxin inhibits the reaction [8-Bromo Cyclic Adenosine Monophosphate results in increased expression of LHB mRNA] (PMID 21467749)
- Atrazine promotes the reaction [8-Bromo Cyclic Adenosine Monophosphate results in increased expression of LHCGR mRNA] (PMID 23583632)
- 8-Bromo Cyclic Adenosine Monophosphate inhibits the reaction [anandamide results in increased phosphorylation of and results in increased activity of MAPK1 protein] (PMID 12657697)
- 8-Bromo Cyclic Adenosine Monophosphate inhibits the reaction [glyceryl 2-arachidonate results in increased phosphorylation of and results in increased activity of MAPK1 protein] (PMID 12657697)
- 8-Bromo Cyclic Adenosine Monophosphate inhibits the reaction [S-Nitroso-N-Acetylpenicillamine results in decreased phosphorylation of MAPK1 protein] (PMID 19252090)
- 8-Bromo Cyclic Adenosine Monophosphate inhibits the reaction [anandamide results in increased phosphorylation of and results in increased activity of MAPK3 protein] (PMID 12657697)
- 8-Bromo Cyclic Adenosine Monophosphate inhibits the reaction [glyceryl 2-arachidonate results in increased phosphorylation of and results in increased activity of MAPK3 protein] (PMID 12657697)
- 8-Bromo Cyclic Adenosine Monophosphate inhibits the reaction [S-Nitroso-N-Acetylpenicillamine results in decreased phosphorylation of MAPK3 protein] (PMID 19252090)
- 8-Bromo Cyclic Adenosine Monophosphate inhibits the reaction [ochratoxin A results in increased expression of NOS2 mRNA] (PMID 15994020)
- 8-Bromo Cyclic Adenosine Monophosphate inhibits the reaction [Ethinyl Estradiol results in decreased expression of NR1H4 mRNA] (PMID 27743861)
- 8-Bromo Cyclic Adenosine Monophosphate inhibits the reaction [Ethinyl Estradiol results in decreased expression of NR1H4 protein] (PMID 27743861)
- 8-Bromo Cyclic Adenosine Monophosphate inhibits the reaction [ochratoxin A results in increased expression of PPARG mRNA] (PMID 15994020)
- 8-Bromo Cyclic Adenosine Monophosphate inhibits the reaction [Glucose results in increased secretion of SPP1 protein] (PMID 20453393)
- Dinitrochlorobenzene inhibits the reaction [8-Bromo Cyclic Adenosine Monophosphate inhibits the reaction [Glucose results in increased secretion of SPP1 protein]] (PMID 20453393)
- KT 5823 inhibits the reaction [8-Bromo Cyclic Adenosine Monophosphate inhibits the reaction [Glucose results in increased secretion of SPP1 protein]] (PMID 20453393)
- N-(2-(4-bromocinnamylamino)ethyl)-5-isoquinolinesulfonamide inhibits the reaction [8-Bromo Cyclic Adenosine Monophosphate inhibits the reaction [Glucose results in increased secretion of SPP1 protein]] (PMID 20453393)
- lonidamine inhibits the reaction [8-Bromo Cyclic Adenosine Monophosphate results in decreased expression of TESTIN mRNA] (PMID 11090432)
- 8-Bromo Cyclic Adenosine Monophosphate inhibits the reaction [Lipopolysaccharides results in increased secretion of TNF protein] (PMID 21803157)
- 8-Bromo Cyclic Adenosine Monophosphate inhibits the reaction [Glucose results in decreased expression of TXN1 protein] (PMID 20453393)

Effects on cell and tissue processes:
- 8-Bromo Cyclic Adenosine Monophosphate results in increased androgen biosynthetic process, in Leydig Cells, Cells, Cultured (PMID 31184881, 31499053)
- 8-Bromo Cyclic Adenosine Monophosphate results in increased androgen biosynthetic process, in Leydig Cells (PMID 33862173)
- 8-Bromo Cyclic Adenosine Monophosphate results in increased androgen biosynthetic process, in Testis (PMID 27388148)
- [8-Bromo Cyclic Adenosine Monophosphate results in increased androgen biosynthetic process] which results in increased chemical synthesis of Androstane-3,17-diol, in Leydig Cells, Cells, Cultured (PMID 31184881)
- [8-Bromo Cyclic Adenosine Monophosphate results in increased androgen biosynthetic process] which results in increased chemical synthesis of Testosterone, in Leydig Cells, Cells, Cultured (PMID 31184881)
- Aconitine inhibits the reaction [8-Bromo Cyclic Adenosine Monophosphate results in increased androgen biosynthetic process], in Leydig Cells, Cells, Cultured (PMID 31499053)
- Butylated Hydroxyanisole inhibits the reaction [8-Bromo Cyclic Adenosine Monophosphate results in increased androgen biosynthetic process], in Testis (PMID 27388148)
- di-n-butyltin inhibits the reaction [8-Bromo Cyclic Adenosine Monophosphate results in increased androgen biosynthetic process], in Leydig Cells (PMID 33862173)
- Flurbiprofen inhibits the reaction [8-Bromo Cyclic Adenosine Monophosphate results in increased androgen biosynthetic process], in Leydig Cells, Cells, Cultured (PMID 31184881)
- Flurbiprofen inhibits the reaction [[8-Bromo Cyclic Adenosine Monophosphate results in increased androgen biosynthetic process] which results in increased chemical synthesis of Androstane-3,17-diol], in Leydig Cells, Cells, Cultured (PMID 31184881)
- Flurbiprofen inhibits the reaction [[8-Bromo Cyclic Adenosine Monophosphate results in increased androgen biosynthetic process] which results in increased chemical synthesis of Testosterone], in Leydig Cells, Cells, Cultured (PMID 31184881)
- 8-Bromo Cyclic Adenosine Monophosphate affects androgen metabolic process, in Leydig Cells (PMID 32898603)
- 8-Bromo Cyclic Adenosine Monophosphate affects androgen metabolic process, in Leydig Cells, Cells, Cultured (PMID 27148549)
- [8-Bromo Cyclic Adenosine Monophosphate affects androgen metabolic process] which results in increased abundance of Androstane-3,17-diol, in Leydig Cells, Cells, Cultured (PMID 27148549)
- [8-Bromo Cyclic Adenosine Monophosphate affects androgen metabolic process] which results in increased secretion of Dihydrotestosterone metabolite, in Leydig Cells (PMID 32898603)
- [8-Bromo Cyclic Adenosine Monophosphate affects androgen metabolic process] which results in increased secretion of Testosterone, in Leydig Cells (PMID 32898603)
- Dibutyl Phthalate inhibits the reaction [[8-Bromo Cyclic Adenosine Monophosphate affects androgen metabolic process] which results in increased abundance of Androstane-3,17-diol], in Leydig Cells, Cells, Cultured (PMID 27148549)
- monobutyl phthalate inhibits the reaction [[8-Bromo Cyclic Adenosine Monophosphate affects androgen metabolic process] which results in increased abundance of Androstane-3,17-diol], in Leydig Cells, Cells, Cultured (PMID 27148549)
- trimethyltin inhibits the reaction [[8-Bromo Cyclic Adenosine Monophosphate affects androgen metabolic process] which results in increased secretion of Dihydrotestosterone metabolite], in Leydig Cells (PMID 32898603)
- trimethyltin inhibits the reaction [[8-Bromo Cyclic Adenosine Monophosphate affects androgen metabolic process] which results in increased secretion of Testosterone], in Leydig Cells (PMID 32898603)
- [2,2',4,4'-tetrabromodiphenyl ether co-treated with 8-Bromo Cyclic Adenosine Monophosphate] results in increased androgen secretion, in Leydig Cells, Cells, Cultured (PMID 33581290)
- 8-Bromo Cyclic Adenosine Monophosphate results in increased chemical synaptic transmission, in Raphe Nuclei, Neurons (PMID 15813995)
- 8-Bromo Cyclic Adenosine Monophosphate promotes the reaction [APOA1 protein results in increased cholesterol efflux], in Fetus, Astrocytes, Cells, Cultured (PMID 17478430)
- 8-Bromo Cyclic Adenosine Monophosphate results in increased glycogen catabolic process, in Hepatocytes (PMID 2982682)
- 8-Bromo Cyclic Adenosine Monophosphate inhibits the reaction [Melatonin inhibits the reaction [Isoproterenol results in increased lipid catabolic process]], in Abdomen, Adipocytes, Cells, Cultured (PMID 11517154)
- 8-Bromo Cyclic Adenosine Monophosphate results in increased lipid catabolic process, in Adipocytes (PMID 18328801)
- Dexamethasone promotes the reaction [8-Bromo Cyclic Adenosine Monophosphate results in increased lipid catabolic process], in Adipocytes (PMID 18328801)
- 8-Bromo Cyclic Adenosine Monophosphate inhibits the reaction [Potassium Chloride results in increased muscle contraction], in Vas Deferens (PMID 39151807)
- 8-Bromo Cyclic Adenosine Monophosphate results in increased positive regulation of androgen secretion, in Leydig Cells (PMID 37419161, 37783241)
- Arbutin inhibits the reaction [8-Bromo Cyclic Adenosine Monophosphate results in increased positive regulation of androgen secretion], in Leydig Cells (PMID 37783241)
- Trichlorfon inhibits the reaction [8-Bromo Cyclic Adenosine Monophosphate results in increased positive regulation of androgen secretion], in Leydig Cells (PMID 37419161)
- 8-Bromo Cyclic Adenosine Monophosphate results in increased testosterone biosynthetic process, in Testis (PMID 27388148)
- Butylated Hydroxyanisole inhibits the reaction [8-Bromo Cyclic Adenosine Monophosphate results in increased testosterone biosynthetic process], in Testis (PMID 27388148)
- 8-Bromo Cyclic Adenosine Monophosphate results in increased vasodilation, in Coronary Vessels (PMID 7586449)
- Isoflurane inhibits the reaction [8-Bromo Cyclic Adenosine Monophosphate results in increased vasodilation], in Coronary Vessels (PMID 7586449)
- 8-Bromo Cyclic Adenosine Monophosphate inhibits the reaction [Glucose results in increased voltage-gated potassium channel activity], in Pancreas, Insulin-Secreting Cells, Cells, Cultured (PMID 29183753)
